Reaction: alpha-D-xylose + H(+) + NADPH = NADP(+) + xylitol
Mass and charge balanced.
Compounds:
- alpha-D-xylose (MNXM146363; chebi:28518), C5H10O5, charge 0, SMILES O[C@@H]1[C@@H](O)[C@@H](O)OC[C@H]1O
- H(+) (MNXM1; mnx:PROTON), H, charge 1, SMILES [H+]
- NADPH (MNXM738702; chebi:57783), C21H26N7O17P3, charge -4, SMILES NC(=O)C1=CN([C@@H]2O[C@H](COP(=O)([O-])OP(=O)([O-])OC[C@H]3O[C@@H](N4C=NC5=C4N=CN=C5N)[C@H](OP(=O)([O-])[O-])[C@@H]3O)[C@@H](O)[C@H]2O)C=CC1
- NADP(+) (MNXM5; chebi:58349), C21H25N7O17P3, charge -3, SMILES NC(=O)C1=CC=C[N+]([C@@H]2O[C@H](COP(=O)([O-])OP(=O)([O-])OC[C@H]3O[C@@H](N4C=NC5=C4N=CN=C5N)[C@H](OP(=O)([O-])[O-])[C@@H]3O)[C@@H](O)[C@H]2O)=C1
- xylitol (MNXM737068; chebi:17151), C5H12O5, charge 0, SMILES OC[C@@H](O)[C@H](O)[C@@H](O)CO

The same reaction in each source database:
- SABIO-RK: H+ + NADPH + Xylose = NADP+ + Xylitol
- ModelSEED: NADP + Xylitol = NADPH + H+ + alpha-D-Xylose

Names: xylitol:NADP+ oxidoreductase; D-xylose reductase; NAD(P)H-dependent xylose reductase; R01431; XylR; XyrA; dsXR; dual specific xylose reductase; monospecific xylose reductase; msXR; xylitol:NAD(P)+ oxidoreductase; xylose reductase; aldose reductase; D-xylose reductase [NAD(P)H]
EC numbers: 1.1.1; 1.1.1.21 (aldose reductase); 1.1.1.307 (D-xylose reductase [NAD(P)H])
Source identifiers: SABIO-RK 14993, ModelSEED rxn15189
MetaNetX MNXR173194
